Fermented colostrum whey induced HaCaT cell proliferation and the activation of the p38 MAPK and JNK signaling pathway
Fermented Colostrum Whey Upregulates Aquaporin-3 Expression in, and Proliferation of, Keratinocytes via p38/c-Jun N-Terminal Kinase Activation. Sang-Ah Seo, et al. Food Sci Anim Resour. 2021 Sep;41(5):749-762. PMC8460327, F5

Automatic matches of the figure's words to Homo sapiens gene names (unchecked): AQP3, MAPK1, MAPK3, MAPK11, MAPK12, MAPK13, MAPK14, MAPK8, MAPK9, MAPK10, CRK, AIMP2, GRAP2, AHSA1, POLDIP2
